KBTBD8: pathway-derived functional interactions
Reactome functional interaction network. Organism: Homo sapiens.

KBTBD8 is acted on by [catalysis] COPS2, COPS3, COPS4, COPS5, COPS6, COPS7A, COPS7B, COPS8, GPS1.
KBTBD8 is functionally linked, without direction, to [same complex, shared input] CAND1, CCDC22, COMMD1, NEDD8, UBE2M.
KBTBD8 is functionally linked, without direction, to [same complex] CUL3, RBX1.